12-dihydroamorphigenin (cpd25789) in ModelSEED biochemistry

formula C23H24O7, charge 0, mass 412.0; SMILES C=C(CO)[C@H]1Cc2c(ccc3c2O[C@@H]2COc4cc(OC)c(OC)cc4[C@@H]2[C@H]3O)O1; InChIKey MMPZIMLLXOEISC-XXMUNEJQSA-N

Synonyms: dalcochinin

MetaCyc CPD-9711

Formed in:
- H2O + dalcochinin glucoside <=> 12-dihydroamorphigenin + D-Glucose (rxn25406, EC 3.2.1.-)
- H2O + dalcochinin glucoside <=> D-Glucose + 12-dihydroamorphigenin (rxn44153)